ZNF730 (Homo sapiens): relations recorded in Comparative Toxicogenomics Database

ZNF730 is affected by 17beta-estradiol [PMID 21185374]; 2,3,7,8-tetrachlorodibenzodioxine [PMID 22574217]; 2-palmitoylglycerol [PMID 37199045]; arsenite(3-) [PMID 23974009]; benzo[a]pyrene [PMID 32234424]; nickel sulfate [PMID 22714537]; niclosamide [PMID 36318118]; potassium chromate [PMID 22714537]; sodium arsenite [PMID 22714537]; tunicamycin [PMID 29453283].